Organism: Homo sapiens
Source: HGNC, mainclass

Members (14):
- LSM1, LSM10, LSM11, LSM12, LSM14A, LSM14B, LSM2, LSM3, LSM4, LSM5, LSM6, LSM7, LSM8, NAA38

Category: LSm proteins